Pathway figure: An Update on Innate Immune Responses during SARS-CoV-2 Infection
Paper: An Update on Innate Immune Responses during SARS-CoV-2 Infection. Yu Zhang, et al. Viruses. 2021 Oct;13(10):2060. PMC8541410, F2
Possible Homo sapiens genes, matched automatically to the figure's text: NLRP3, MAVS, IRF3, TRAF3, TBK1, TLR3, TRAF6, TLR7, TLR2, TLR4, MYD88, IRAK4, IRF7, IFNAR1, IFNAR2, JAK1, STAT1, TYK2, STAT2, IRF9
Possible Mus musculus genes, matched automatically to the figure's text: Nlrp3, Mavs, Irf3, Traf3, Tbk1, Tlr3, Traf6, Tlr7, Tlr2, Tlr4, Myd88, Irak4, Irf7, Ifnar1, Ifnar2, Jak1, Stat1, Ifna, Tyk2, Stat2, Irf9

Caption: The predictive model describing the innate immune responses to SARS-CoV-2. There is a simplified figure of the type I IFNs responses after sensing SARS-CoV-2. It has been suggested SARS-CoV-2 escape type I IFNs signaling pathway and ISGs by targeting type I IFNs signaling. Viral proteins with type I IFNs inhibitory activities are highlighted in red. RIG-I: retinoic-acid inducible gene I; MDA5: melanoma differentiation-associated gene 5; MAVS: mitochondrial antiviral signaling protein; nsp1: non-structural protein; TOM70: translocases of outer membrane 70; NLRP3: NLR family pyrin domain-containing 3; ASC: apoptosis-associated speck-like protein containing a CARD; pro-IL-18: pro-interleukin (IL)-18; TLR3: Toll-like receptors 3; TRIF: TIR domain-containing adaptor inducing interferon-β; TRAF3: tumour necrosis factor receptor-associated factor 3; TBK1: TANK-binding kinase 1; IKKε: inhibitor of κ-B kinase ε; IκBs: inhibitor κB; NF-κB: nuclear factor κB; IRF3: IFN regulatory factor 3; MyD88: myeloid differentiation primary response 88; IRAK3: interleukin-1-receptor-associated kinase 3; IFNAR1: IFN receptor type I; JAK1: Janus-activated kinase 1; TYK2: tyrosine kinase 2; STAT1: signal transducer and activator of transcription 1; ISGs: interferon-stimulated genes.
